Trbv1 (MGI:MGI:98594)
GO-CAM causal activity model. Organism: Mus musculus.

Annotated activities:
- Trbv1 has peptide antigen binding [direct assay: PMID 22065767]